Pathway figure: Complement activation pathways
Paper: The Complement Cascade and Renal Disease. Katarzyna Kościelska-Kasprzak, et al. Arch Immunol Ther Exp (Warsz). 2014;62(1):47-57. PMC3898353, F1
Candidate Homo sapiens genes, from OCR of the figure and alias matching: MASP1, C3, CFB, CFH, CFD, CFI, C2, CR1, C5, C6, C7, C9, CD59, VTN

Caption: Complement activation pathways. Classical pathway is activated by C1 assembled on antigen-bound antibodies or in an antibody-independent manner by some viruses or Gram-negative bacteria, and the lectin pathway by mannose-binding lectin (MBL) attached to carbohydrates on the surface of microorganisms. Both pathways converge to release the common C3 convertase (C4bC2b). The alternative pathway is constantly activated at a tightly controlled level and generates C3 convertase (C3(H2O)Bb/C3bBb) that release C3b at low level, which can readily initiate amplification. The assembled convertases cleave C3 to anaphylactic and antimicrobial C3a and C3b, an opsonin that is deposited on nearby surfaces and serves to amplify the activation signals. C3b also serves to generate the next generation C5 convertases, which further activate the cascade, leading to terminal membrane attack complex and target cell lysis
